ZNF354A
Organism: Homo sapiens
Identifier: O60765
Protein name: Zinc finger protein 354A

Regulation collected from pathway and interaction resources:
TRIM28 (Transcription intermediary factor 1-beta) acts on ZNF354A [HINT, HPRD, PhosphoPoint; PMID 33961781, 35271311, 8986806]
Transcription factors without a cited paper, each regulates transcription of ZNF354A: STAT1 [KEGG, PAZAR, DoRothEA confidence A]

Intercellular roles and location: intracellular